MNXR115700: peptidyl-tRNA hydrolase

Reaction: an N-modified aminoacyl-[tRNA] + H2O = C-terminal amino acid residue + an uncharged tRNA
Not balanced or not checked.
EC numbers: 3.1.1.29 (peptidyl-tRNA hydrolase)

The same reaction in each source database:
- MetaCyc AMINOCYL-TRNA-HYDROLASE-RXN: H2O + an N-modified aminoacyl-[tRNA] => an uncharged tRNA + an N-modified amino acid + H+
